# isomerase DpgB
KEGG ortholog K16425
Symbol: dpgB

## Reactions catalysed
- 4 Malonyl-CoA <=> 3,5-Dihydroxyphenylacetyl-CoA + 3 CoA + 4 CO2 + H2O (R06625)

## Pathways
- Biosynthesis of vancomycin group antibiotics (map01055)
- Biosynthesis of secondary metabolites (map01110)
